Potassium channel (BGK5) (UniProt Q08635, BMDBP02654)

Organism: Bos taurus
Type: enzyme
General function: Inorganic ion transport and metabolism

Associated metabolites:
Potassium